Relations of Homo sapiens KIF3A in PhosphoSitePlus, through Pathway Commons

KIF3A has its phosphorylation controlled by CAMK2A [PMID 18669648, 20068231, 21712546, 22424773, 22617229, 23186163 and 7 more]; CILK1 [PMID 32178256].